EC 1.4.3.4: monoamine oxidase (BRENDA) (part 22 of 32)

IC50 (continued):
- 40 mM for (4Z)-1-benzyl-4-[(2E)-[1-(2,4-dichlorophenyl)ethylidene]hydrazinylidene]-3,4-dihydro-2lambda6,1-benzothiazine-2,2(1H)-dione (pH and temperature not specified in the publication); Homo sapiens [Ahmad 2018]
- 45 mM for safinamide (isoform MAO-A, at pH 7.4, temperature not specified in the publication); Homo sapiens [Tzvetkov 2017]
- 54.35 mM for selegiline (pH and temperature not specified in the publication); Homo sapiens [Cheng 2019]
- 580 mM for safinamide (isoform MAO-A, at pH 7.4, temperature not specified in the publication); Rattus norvegicus [Tzvetkov 2017]
- 6.968 mM for 6-amino-5-([1-(3-chlorophenyl)-meth-(E)-ylidene]-amino)-1,3-dimethyl-1H-pyrimidine-2,4-dione (pH 7.4, 37°C); Papio sp. [Prins 2009]
- 8.2 mM for 2-(aminooxy)-1-(3,4-dimethoxyphenyl)ethanol; Homo sapiens [Dunkel 2008]
- 88 mM for (1R,2R)-(-)-psi-ephedrine (IC50 for soluble enzyme: 5.03 mM, IC50 for immobilized enzyme: 88 mM, monoamine oxidase B); Homo sapiens [Markoglou 2004]
- 9.95 mM for (2E)-2-[(5-chloro-2-hydroxy-3-iodophenyl)methylidene]hydrazine-1-carbothioamide (pH 7.4, temperature not specified in the publication); Homo sapiens [Qazi 2021]

KM:
- Km of membrane-bound and 1-O-n-octyl-beta-D-glucopyranoside-treated enzyme; Homo sapiens, Rattus norvegicus [Pearce 1983, Stadt 1982]
- Km of membrane-bound and Triton X-100-solubilized enzyme; Sus scrofa, Homo sapiens [Oreland 1971, Weyler 1985, Roth 1980]
- Km of mitochondrial outer membrane and purified enzyme; Rattus norvegicus [McCauley 1978]
- Km of wild-type MAO-A and B and of their chimera; Homo sapiens, Rattus norvegicus [Gottowik 1993, Hiro 1996]
- comparison of Km of MAO expressed in Saccharomyces cerevisiae and Pichia pastoris; Homo sapiens [Li 2002]
- comparison of Km of mutant enzymes using serotonin, phenylethylamine, tyramine, tryptamine as substrates; Rattus norvegicus [Ma 2002]
- comparison of MAO-A mutants using kynuramine, benzylamine and para-substituted benzylamine analogues as substrates; Homo sapiens [Nandigama 2001]
- determination of substrate-dependent steady-state and stopped flow kinetics, pH dependence, overview; Homo sapiens [Dunn 2008]
- effect of phospholipids on Km; Sus scrofa, Bos taurus [Inagaki 1986, Pohl 1983]
- kinetic constants for pure hMAO-B oxidising different substrates in the presence of reversible competitive inhibitors or reversible non-competitive/mixed inhibitors; Homo sapiens [Ramsay 2011]
- kinetics; Homo sapiens [Saidemberg 2009]
- kinetics with substrate kynuramine; Mus musculus [Lee 2008b]
- steady-state kinetic studies, overview; Homo sapiens [Binda 2008]
- steady-state kinetic studies, recombinant enzyme, overview; Rattus norvegicus [Wang 2009b]
- 0.0004 mM for Phenylethylamine (pH 7.4, 37°C, cerebral MAO-B); Mesocricetus auratus [Adjou 2008]
- 0.0022 mM for Phenylethylamine (monoamine oxidase B wild-type enzyme); Homo sapiens [Geha 2002]
- 0.005 mM for p-nitrophenylethylamine (pH 7.5, 25°C, wild-type enzyme); Homo sapiens [Li 2006]
- 0.0052 mM for Phenylethylamine (monoamine oxidase B mutant D123A); Homo sapiens [Geha 2002]
- 0.006 mM for 2-chlorobenzylamine; Sus scrofa [Lindström 1974]
- 0.0078 mM for Phenylethylamine (monoamine oxidase B mutant Y398F); Homo sapiens [Geha 2002]
- 0.0089 mM for phenylbutylamine (mutant enzyme I199A, at 25°C in 50 mM phosphate buffer (pH 7.5)); Homo sapiens [Milczek 2011]
- 0.0093 mM for O2 (isoform MAO A, in 50 mM potassium phosphate assay buffer (pH 7.5), at 25°C); Rattus norvegicus [Wang 2009b]
- 0.0094 mM for Phenylethylamine (wild type isoform MAO B, at 25°C in 50 mM phosphate buffer (pH 7.5)); Homo sapiens [Milczek 2011]
- 0.0109 mM for benzylamine (pH 7.4, 30°C, oxidative half-reaction); Homo sapiens [McDonald 2010]
- 0.012 mM for N1-benzyl-N1-methyldodecane-1,12-diamine (isoform MAO B, at pH 7.4 and 37°C); Homo sapiens [Bonaiuto 2013]
- 0.013 mM for p-nitrophenylethylamine (pH 7.5, 25°C, mutant enzyme Y435L); Homo sapiens [Li 2006]
- 0.0159 mM for 5-methoxytryptamine; Rattus norvegicus [Houslay 1974]
- 0.016 mM for 2-Phenylethylamine (pH 7.5, 25°C, wild-type enzyme); Homo sapiens [Li 2006]
- 0.0161 mM for kynuramine (pH not specified in the publication, temperature not specified in the publication, MAO-A); Homo sapiens [Strydom 2010]
- 0.0165 mM for kynuramine (pH 7.4, 37°C, MAO-B); Homo sapiens [Saidemberg 2009]
- 0.018 mM for N1-(thiophen-2-ylmethyl)dodecane-1,12-diamine (isoform MAO B, at pH 7.4 and 37°C); Homo sapiens [Bonaiuto 2013]
- 0.018 mM for tyramine (at 25°C in 50 mM potassium phosphate, pH 7.4); Danio rerio [Aldeco 2011]
- 0.0185 mM for tryptamine; Rattus norvegicus [Houslay 1974]
- 0.019 mM for phenylbutylamine (wild type isoform MAO B, at 25°C in 50 mM phosphate buffer (pH 7.5)); Homo sapiens [Milczek 2011]
- 0.02 mM for kynuramine (pH 7.5, MAO-A incorporated into phospholipid nanodisks); Homo sapiens [Cruz 2007]
- 0.02 mM for tyramine (37°C); Rattus norvegicus [Ucar 2002]
- 0.02031 mM for p-tyramine; Rattus norvegicus [Ucar 2005]
- 0.0208 mM for 2-Phenylethylamine; Rattus norvegicus [Houslay 1974]
- 0.021 mM for 1-methyl-3-(4-chlorophenyl)-3-pyrroline (pH 7.4, 37°C, enzyme from brain); Mus musculus [Ogunrombi 2007]
- 0.0211 mM for Phenylethylamine (monoamine oxidase B mutant Y435F); Homo sapiens [Geha 2002]
- 0.0215 mM for p-tyramine (monoamine oxidase A); Rattus norvegicus [Palaska 2008]
- 0.022 mM for Phenylethylamine; Rattus norvegicus [Tipton 1971]
- 0.0227 mM for kynuramine (pH not specified in the publication, temperature not specified in the publication, MAO-B); Homo sapiens [Strydom 2010]
- 0.0238 mM for 4-methoxy-2-phenylethylamine; Rattus norvegicus [Houslay 1974]
- 0.027 mM for kynuramine (wild type isoform MAO B, at 25°C in 50 mM phosphate buffer (pH 7.5)); Homo sapiens [Milczek 2011]
- 0.028 mM for kynuramine (pH 9.0, 20°C, MAO A); Homo sapiens [Dunn 2008]
- 0.028 mM for tryptamine (30°C, mutant enzyme Y407F); Rattus norvegicus [Ma 2002]
- 0.03 mM for kynuramine; Homo sapiens [Novaroli 2005]
- 0.033 mM for 1-Methyl-4-phenyl-1,2,3,6-tetrahydropyridine (pH 7.2, 30°C, wild-type enzyme); Homo sapiens [Vintem 2005]
- 0.033 mM for tryptamine (30°C, wild-type enzyme); Rattus norvegicus [Ma 2002]
- 0.034 mM for 1-(4-bromophenyl)methanamine (at pH 7.5 and 25°C); Rattus norvegicus [Wang 2011]
- 0.035 mM for tryptamine (30°C, mutant enzyme Y402F); Rattus norvegicus [Ma 2002]
- 0.038 mM for tryptamine (30°C, mutant enzyme Y410A); Rattus norvegicus [Ma 2002]
- 0.039 mM for 1-Methyl-4-phenyl-1,2,3,6-tetrahydropyridine (pH 7.2, 30°C, mutant enzyme C374A); Homo sapiens [Vintem 2005]
- 0.04 mM for 1-Methyl-4-phenyl-1,2,3,6-tetrahydropyridine; Bos taurus [Ramsay 1991a]
- 0.04 mM for 1-Methyl-4-phenyl-1,2,3,6-tetrahydropyridine (MAO-A); Homo sapiens [Ramsay 1991a]
- 0.04 mM for 3-chlorobenzylamine; Sus scrofa [Lindström 1974]
- 0.04 mM for Phenylethylamine (mutant enzyme I199A, at 25°C in 50 mM phosphate buffer (pH 7.5)); Homo sapiens [Milczek 2011]
- 0.041 mM for kynuramine (pH 7.5, 20°C, MAO A); Homo sapiens [Dunn 2008]
- 0.043 mM for N1-benzyldodecane-1,12-diamine (isoform MAO A, at pH 7.4 and 37°C); Homo sapiens [Bonaiuto 2013]
- 0.044 mM for N1-benzyl-N1-methyldodecane-1,12-diamine (isoform MAO A, at pH 7.4 and 37°C); Homo sapiens [Bonaiuto 2013]
- 0.0448 mM for 1-methyl-3-(4-chlorophenyl)-3-pyrroline (pH 7.4, 37°C); Bos taurus [Ogunrombi 2007]
- 0.0449 mM for 2-Phenylethylamine (pH 7.4, 30°C, oxidative half-reaction); Homo sapiens [McDonald 2010]
- 0.0461 mM for 1-methyl-3-(4-chlorophenyl)-3-pyrroline (pH 7.4, 37°C); Papio sp. [Ogunrombi 2007]
- 0.048 mM for Phenylethylamine; Sus scrofa [Tipton 1971]
- 0.0485 mM for benzylamine (pH 7.4, 30°C, reductive half-reaction); Homo sapiens [McDonald 2010]
- 0.05 mM for 2-Phenylethylamine (pH 7.5, 25°C, mutant enzyme Y435L); Homo sapiens [Li 2006]
- 0.05 mM for N1-benzyldodecane-1,12-diamine (isoform MAO B, at pH 7.4 and 37°C); Homo sapiens [Bonaiuto 2013]
- 0.05 mM for p-nitrophenylethylamine (pH 7.5, 25°C, mutant enzyme Y435F); Homo sapiens [Li 2006]
- 0.05 mM for p-trifluoromethyl-benzylamine (pH 7.5, 25°C, wild-type enzyme); Homo sapiens [Li 2006]
- 0.0521 mM for 1-Methyl-4-phenyl-1,2,3,6-tetrahydropyridine (pH 7.4, 37°C, enzyme from brain); Mus musculus [Ogunrombi 2007]
- 0.054 mM for 1-(4-chlorophenyl)methanamine (at pH 7.5 and 25°C); Rattus norvegicus [Wang 2011]
- 0.0546 mM for 1-methyl-3-phenyl-3-pyrroline (pH 7.4, 37°C); Papio sp. [Ogunrombi 2007]
- 0.055 mM for 1-(4-methylphenyl)methanamine (at pH 7.5 and 25°C); Rattus norvegicus [Wang 2011]
- 0.055 mM for phenylbutylamine (mutant enzyme I199A/Y326A, at 25°C in 50 mM phosphate buffer (pH 7.5)); Homo sapiens [Milczek 2011]
- 0.055 mM for tryptamine (30°C, mutant enzyme Y402A); Rattus norvegicus [Ma 2002]
- 0.0555 mM for 1-(4-methoxyphenyl)methanamine (at 25°C in 50 mM potassium phosphate, pH 7.4); Danio rerio [Aldeco 2011]
- 0.0564 mM for 1-methyl-3-phenyl-3-pyrroline (pH 7.4, 37°C); Bos taurus [Ogunrombi 2007]
- 0.058 mM for kynuramine (at 25°C in 50 mM potassium phosphate, pH 7.4); Danio rerio [Aldeco 2011]
- 0.059 mM for n-Propylamine (at pH 7.0 and 37°C); Narcissus tazetta [Cui 2013]
- 0.06 mM for tyramine (37°C); Rattus norvegicus [Ucar 2002]
- 0.061 mM for p-tyramine; Rattus norvegicus [Ucar 2005]
- 0.0635 mM for 1-methyl-3-(4-chlorophenyl)-3-pyrroline (pH 7.4, 37°C, enzyme from liver); Mus musculus [Ogunrombi 2007]
- 0.0652 mM for kynuramine (pH 7.4, 37°C, MAO-A); Homo sapiens [Saidemberg 2009]
- 0.066 mM for tryptamine; Homo sapiens [Tipton 1973]
- 0.0678 mM for 1-(4-methylphenyl)methanamine (at 25°C in 50 mM potassium phosphate, pH 7.4); Danio rerio [Aldeco 2011]
- 0.0683 mM for 1-methyl-4-(1-methylpyrrol-2-yl)-1,2,3,6-tetrahydropyridine (pH 7.4, 37°C); Papio sp. [Prins 2009]
- 0.0683 mM for 1-methyl-4-(1-methylpyrrol-2-yl)-1,2,3,6-tetrahydropyridine (pH not specified in the publication, temperature not specified in the publication, MAO-B); Papio anubis [Strydom 2010]
- 0.069 mM for serotonin (at 25°C in 50 mM potassium phosphate, pH 7.4); Danio rerio [Aldeco 2011]
- 0.07 mM for kynuramine; Bos taurus [Erwin 1967]
- 0.076 mM for 4-carboxybenzylamine (at 25°C in 50 mM potassium phosphate, pH 7.4); Danio rerio [Aldeco 2011]
- 0.077 mM for benzylamine (pH 8.5, 20°C, MAO A); Homo sapiens [Dunn 2008]
- 0.079 mM for tyramine; Homo sapiens [Tipton 1973]
- 0.08 mM for 1-(4-methoxyphenyl)methanamine (at pH 7.5 and 25°C); Rattus norvegicus [Wang 2011]
- 0.08 mM for N1-(thiophen-2-ylmethyl)dodecane-1,12-diamine (isoform MAO A, at pH 7.4 and 37°C); Homo sapiens [Bonaiuto 2013]
- 0.0822 mM for benzylamine (at 25°C in 50 mM potassium phosphate, pH 7.4); Danio rerio [Aldeco 2011]
- 0.0863 mM for serotonin (monoamine oxidase A wild-type enzyme); Homo sapiens [Geha 2002]
- 0.087 mM for benzylamine (recombinant enzyme); Rattus norvegicus [Hirashiki 1995]
- 0.088 mM for dopamine (at 25°C in 50 mM potassium phosphate, pH 7.4); Danio rerio [Aldeco 2011]
- 0.09 mM for kynuramine; Homo sapiens [Wang 2007]
- 0.09 mM for kynuramine (isoform MAO A, in 50 mM potassium phosphate assay buffer (pH 7.5), at 25°C); Rattus norvegicus [Wang 2009b]
- 0.09 mM for kynuramine (pH 7.5, 25°C, MAO-A); Rattus norvegicus [Wang 2009b]
- 0.09 mM for p-nitrobenzylamine (pH 7.5, 25°C, wild-type enzyme); Homo sapiens [Li 2006]
- 0.091 mM for benzylamine; Homo sapiens [Tipton 1973]
- 0.094 mM for 1-(4-chlorophenyl)methanamine (at 25°C in 50 mM potassium phosphate, pH 7.4); Danio rerio [Aldeco 2011]
- 0.094 mM for kynuramine (mutant enzyme I199A, at 25°C in 50 mM phosphate buffer (pH 7.5)); Homo sapiens [Milczek 2011]
- 0.095 mM for 4-chlorobenzylamine; Sus scrofa [Lindström 1974]
- 0.1 mM for kynuramine (pH 7.2, 30°C, wild-type enzyme); Homo sapiens [Vintem 2005]
- 0.103 mM for 1-(4-bromophenyl)methanamine (at 25°C in 50 mM potassium phosphate, pH 7.4); Danio rerio [Aldeco 2011]
- 0.108 mM for O2 (pH 7.4, 25°C, with benzylamine); Danio rerio [Arslan 2010]
- 0.11 mM for kynuramine (MAO-A); Homo sapiens [Ramsay 1991a]
- 0.11 mM for methylamine (at pH 7.0 and 37°C); Narcissus tazetta [Cui 2013]
- 0.11 mM for n-butylamine (at pH 7.0 and 37°C); Narcissus tazetta [Cui 2013]
- 0.111 mM for dopamine; Homo sapiens [Tipton 1973]
- 0.115 mM for 1-[4-(trifluoromethyl)phenyl]methanamine (at 25°C in 50 mM potassium phosphate, pH 7.4); Danio rerio [Aldeco 2011]
- 0.12 mM for benzylamine; Bos taurus [Erwin 1967]
- 0.12 mM for benzylamine (rat liver enzyme); Rattus norvegicus [Hirashiki 1995]
- 0.12 mM for kynuramine; Homo sapiens [Ramsay 1991b]
- 0.12 mM for serotonin (monoamine oxidase A mutant Y407F); Homo sapiens [Geha 2002]
- 0.125 mM for 1-methyl-3-phenyl-3-pyrroline (pH 7.4, 37°C, enzyme from brain); Mus musculus [Ogunrombi 2007]
- 0.13 mM for 2-Phenylethylamine (pH 7.5, 25°C, mutant enzyme Y435F); Homo sapiens [Li 2006]
- 0.13 mM for ethylamine (at pH 7.0 and 37°C); Narcissus tazetta [Cui 2013]
- 0.13 mM for kynuramine; Rattus norvegicus [Wang 2007]
- 0.13 mM for kynuramine (pH 7.5, detergent solubilized MAO-A); Homo sapiens [Cruz 2007]
- 0.138 mM for 1-Methyl-4-phenyl-1,2,3,6-tetrahydropyridine (pH 7.4, 37°C); Bos taurus [Ogunrombi 2007]
- 0.14 mM for O2 (pH 7.4, 25°C, with phenylethylamine); Danio rerio [Arslan 2010]
- 0.14 mM for p-nitrophenylethylamine (pH 7.5, 25°C, mutant enzyme Y435W); Homo sapiens [Li 2006]
- 0.15 mM for benzylamine (pH 7.5, 25°C, wild-type enzyme); Homo sapiens [Li 2006]
- 0.15 mM for benzylamine (wild type isoform MAO B, at 25°C in 50 mM phosphate buffer (pH 7.5)); Homo sapiens [Milczek 2011]
- 0.15 mM for kynuramine; Homo sapiens [Dittmann 2004]
- 0.161 mM for 1-(4-fluorophenyl)methanamine (at 25°C in 50 mM potassium phosphate, pH 7.4); Danio rerio [Aldeco 2011]
- 0.17 mM for 3-methylbenzylamine; Sus scrofa [Lindström 1974]
- 0.17 mM for kynuramine (pH 7.2, 30°C, mutant enzyme C374A); Homo sapiens [Vintem 2005]
- 0.17 mM for O2 (pH 7.5); Rattus norvegicus [Upadhyay 2008b]
- 0.173 mM for 1-Methyl-4-phenyl-1,2,3,6-tetrahydropyridine (pH 7.4, 37°C); Papio sp. [Ogunrombi 2007]
- 0.174 mM for 1-(4-fluorophenyl)methanamine (at pH 7.5 and 25°C); Rattus norvegicus [Wang 2011]
- 0.176 mM for benzylamine (pH 7.5); Rattus norvegicus [Upadhyay 2008b]
- 0.185 mM for 4-phenylbutylamine (at 25°C in 50 mM potassium phosphate, pH 7.4); Danio rerio [Aldeco 2011]
- 0.1866 mM for serotonin (monoamine oxidase A mutant D132A); Homo sapiens [Geha 2002]
- 0.187 mM for 5-hydroxytryptamine; Rattus norvegicus [Houslay 1974]
- 0.19 mM for 2-Phenylethylamine; Bos taurus [Husain 1982]
- 0.19 mM for 5-hydroxytryptamine; Homo sapiens [Gottowik 1993]
- 0.19 mM for benzylamine; Homo sapiens [Ucar 2002]
- 0.19 mM for p-tyramine; Homo sapiens [Ucar 2005]
- 0.19-0.25 mM for Phenylethylamine (MAO-B); Bos taurus [Ramsay 1991a]
- 0.192 mM for serotonin (monoamine oxidase A); Homo sapiens [Tao 2005]
- 0.192 mM for serotonin (monoamine oxidase B); Homo sapiens [Tao 2005]
- 0.194 mM for 1-[4-(trifluoromethyl)phenyl]methanamine (at pH 7.5 and 25°C); Rattus norvegicus [Wang 2011]
- 0.2044 mM for kynuramine (pH 7.5, 37°C, soluble enzyme, monoamine oxidase A); Homo sapiens [Markoglou 2004]
- 0.21 mM for benzylamine; Homo sapiens [Wang 2007]
- 0.21 mM for benzylamine (isoform MAO A, in 50 mM potassium phosphate assay buffer (pH 7.5), at 25°C); Rattus norvegicus [Wang 2009b]
- 0.21 mM for benzylamine (pH 7.5, 25°C, MAO-A); Rattus norvegicus [Wang 2009b]
- 0.2111 mM for benzylamine (at pH 7.5 and 25°C); Rattus norvegicus [Wang 2011]
- 0.22 mM for p-nitrophenylethylamine (pH 7.5, 25°C, mutant enzyme Y435H); Homo sapiens [Li 2006]
- 0.221 mM for (1R,6S)-3-methyl-6-phenyl-3-aza-bicyclo[4.1.0]heptane (pH 7.0, 37°C); Homo sapiens [Bissel 2008]
- 0.24 mM for 2-Phenylethylamine (at pH 7.4 and 25°C); Acipenser gueldenstaedtii [Yagodina 2013b]
- 0.245 mM for benzylamine; Rattus norvegicus [Houslay 1974]
- 0.252 mM for 3-phenyl-3-pyrroline (pH 7.2, 30°C); Bos taurus [Lee 2002]
- 0.27 mM for benzylamine (at pH 7.0 and 37°C); Avena sativa [Zhang 2012]
- 0.282 mM for tyramine; Rattus norvegicus [Houslay 1974]
- 0.289 mM for kynuramine (mutant enzyme I199A/Y326A, at 25°C in 50 mM phosphate buffer (pH 7.5)); Homo sapiens [Milczek 2011]
- 0.29 mM for 2-Phenylethylamine (at pH 7.4 and 25°C); Acipenser persicus [Yagodina 2013b]
- 0.29 mM for 2-Phenylethylamine (pH 7.5, 25°C, mutant enzyme Y435H); Homo sapiens [Li 2006]
- 0.29 mM for N-methylhistamine (at pH 7.4 and 25°C); Acipenser stellatus [Yagodina 2013b]
- 0.3 mM for serotonin; Homo sapiens, Rattus norvegicus [Wang 2007]
- 0.3 mM for serotonin (isoform MAO A, in 50 mM potassium phosphate assay buffer (pH 7.5), at 25°C); Rattus norvegicus [Wang 2009b]
- 0.3 mM for serotonin (pH 7.5, 25°C, MAO-A); Rattus norvegicus [Wang 2009b]
- 0.33 mM for O2; Homo sapiens [Newton-Vinson 2000]
- 0.35 mM for 2-Phenylethylamine (isoform MAO A, in 50 mM potassium phosphate assay buffer (pH 7.5), at 25°C); Rattus norvegicus [Wang 2009b]
- 0.35 mM for Phenylethylamine; Homo sapiens [Wang 2007]
- 0.35 mM for Phenylethylamine (pH 7.5, 25°C, MAO-A); Rattus norvegicus [Wang 2009b]
- 0.401 mM for 3-(4-(3-aminopropoxy)butoxy)-N-(thiophen-2-ylmethyl)propan-1-amine (isoform MAO B, at pH 7.4 and 37°C); Homo sapiens [Bonaiuto 2013]
- 0.405 mM for dopamine; Rattus norvegicus [Houslay 1974]
- 0.4065 mM for kynuramine (pH 7.5, 37°C, immobilized enzyme, monoamine oxidase A); Homo sapiens [Markoglou 2004]
- 0.41 mM for benzylamine (at pH 7.0 and 37°C); Narcissus tazetta [Cui 2013]
- 0.414 mM for 4-benzyl-1-cyclopropyl-1,2,3,6-tetrahydropyridine; Bos taurus [Kuttab 1994]
- 0.42 mM for benzylamine (pH 7.2, 30°C, wild-type enzyme); Homo sapiens [Vintem 2005]
- 0.423 mM for 2-Phenylethylamine (pH 7.4, 30°C, reductive half-reaction); Homo sapiens [McDonald 2010]
- 0.43 mM for serotonin (pH 7.2, 30°C, wild-type enzyme); Homo sapiens [Vintem 2005]
- 0.44 mM for Phenylethylamine (pH 7.2, 30°C, mutant enzyme C374A); Homo sapiens [Vintem 2005]
- 0.44 mM for serotonin; Rattus norvegicus [Ucar 2002]
- 0.44 mM for serotonin (30°C, wild-type enzyme); Rattus norvegicus [Ma 2002]
- 0.46 mM for serotonin (at pH 7.4 and 25°C); Acipenser gueldenstaedtii [Yagodina 2013b]
- 0.461 mM for 1-methyl-3-phenyl-3-pyrroline (pH 7.4, 37°C, enzyme from liver); Mus musculus [Ogunrombi 2007]
- 0.475 mM for 4-hydroxy-3-methoxy-2-phenylethylamine; Rattus norvegicus [Houslay 1974]
- 0.48-0.51 mM for benzylamine (MAO-B); Bos taurus [Ramsay 1991a]
- 0.49 mM for p-nitrobenzylamine (pH 7.5, 25°C, mutant enzyme Y435H); Homo sapiens [Li 2006]
- 0.49 mM for Phenylethylamine (pH 7.2, 30°C, wild-type enzyme); Homo sapiens [Vintem 2005]
- 0.49 mM for Phenylethylamine (pH 7.5, MAO-A incorporated into phospholipid nanodisks); Homo sapiens [Cruz 2007]
- 0.5 mM for benzylamine; Homo sapiens [Newton-Vinson 2000]
- 0.5 mM for n-Pentylamine (at pH 7.0 and 37°C); Narcissus tazetta [Cui 2013]
- 0.51 mM for 1,2,3,4-tetrahydronaphthalen-1-amine (pH 7.8, 30°C, enzyme variant D9); Aspergillus niger [Herter 2018]
- 0.51 mM for benzylamine; Bos taurus [Husain 1982]
- 0.51 mM for serotonin (30°C, mutant enzyme Y410A); Rattus norvegicus [Ma 2002]
- 0.51 mM for serotonin (pH 7.2, 30°C, mutant enzyme C374A); Homo sapiens [Vintem 2005]
- 0.55 mM for serotonin (30°C, mutant enzyme Y402A); Rattus norvegicus [Ma 2002]
- 0.56 mM for benzylamine; Aspergillus niger [Suzuki 1972]
- 0.57 mM for 2-Phenylethylamine (30°C, wild-type enzyme); Rattus norvegicus [Ma 2002]
- 0.57 mM for 4-[(1R)-2-amino-1-hydroxyethyl]benzene-1,2-diol (at pH 7.4 and 25°C); Acipenser persicus [Yagodina 2013b]
- 0.58 mM for benzylamine (37°C); Rattus norvegicus [Ucar 2002]
- 0.59 mM for serotonin (30°C, mutant enzyme Y402F); Rattus norvegicus [Ma 2002]
- 0.59 mM for serotonin (at pH 7.4 and 25°C); Acipenser stellatus [Yagodina 2013b]
- 0.6 mM for tyramine (30°C, wild-type enzyme); Rattus norvegicus [Ma 2002]
- 0.61 mM for benzylamine (pH 7.2, 30°C, mutant enzyme C374A); Homo sapiens [Vintem 2005]
- 0.616 mM for benzylamine; Papio hamadryas [Vlok 2006]
- 0.63 mM for 4-[(1R)-2-amino-1-hydroxyethyl]benzene-1,2-diol (at pH 7.4 and 25°C); Katsuwonus pelamis [Basova 2013b]
- 0.63 mM for tyramine (30°C, mutant enzyme Y402F); Rattus norvegicus [Ma 2002]
- 0.66 mM for serotonin (at pH 7.4 and 25°C); Acipenser persicus [Yagodina 2013b]
- 0.68 mM for 2-Phenylethylamine (pH 7.5, 25°C, mutant enzyme Y435W); Homo sapiens [Li 2006]
- 0.7 mM for 2-Phenylethylamine (at pH 7.4 and 25°C); Acipenser stellatus [Yagodina 2013b]
- 0.7 mM for serotonin (at pH 7.4 and 25°C); Katsuwonus pelamis [Basova 2013b]
- 0.703 mM for Phenylethylamine (mutant enzyme I199A/Y326A, at 25°C in 50 mM phosphate buffer (pH 7.5)); Homo sapiens [Milczek 2011]
- 0.71 mM for 2-Phenylethylamine (at pH 7.0 and 37°C); Avena sativa [Zhang 2012]
- 0.753 mM for (1S,6R)-3-methyl-6-phenyl-3-aza-bicyclo[4.1.0]heptane (pH 7.0, 37°C); Homo sapiens [Bissel 2008]
- 0.76 mM for p-nitrobenzylamine (pH 7.5, 25°C, mutant enzyme Y435F); Homo sapiens [Li 2006]
- 0.78 mM for 2-Phenylethylamine (30°C, mutant enzyme Y402F); Rattus norvegicus [Ma 2002]
- 0.79 mM for 4-[(1R)-2-amino-1-hydroxyethyl]benzene-1,2-diol (at pH 7.4 and 25°C); Acipenser gueldenstaedtii [Yagodina 2013b]
- 0.797 mM for 1-Methyl-4-phenyl-1,2,3,6-tetrahydropyridine (pH 7.4, 37°C, enzyme from liver); Mus musculus [Ogunrombi 2007]
- 0.83 mM for 4-tyramine (at pH 7.4 and 25°C); Acipenser stellatus [Yagodina 2013b]
- 0.84 mM for N-methylhistamine (at pH 7.4 and 25°C); Huso huso [Yagodina 2013b]
- 0.89 mM for phenethylamine (11°C); Homo sapiens [Li 2002]
- 0.95 mM for serotonin (30°C, mutant enzyme Y407F); Rattus norvegicus [Ma 2002]
- 0.99 mM for p-trifluoromethyl-benzylamine (pH 7.5, 25°C, mutant enzyme Y435L); Homo sapiens [Li 2006]
- 1.04 mM for 4-[(1R)-2-amino-1-hydroxyethyl]benzene-1,2-diol (at pH 7.4 and 25°C); Acipenser stellatus [Yagodina 2013b]
- 1.04 mM for benzylamine; Rattus norvegicus [Wang 2007]
- 1.045 mM for kynuramine (pH 7.5, 37°C, soluble enzyme, monoamine oxidase B); Homo sapiens [Markoglou 2004]
- 1.12 mM for (S)-1,2,3,4-tetrahydro-1-methylisoquinoline (mutant enzyme W230R/W430C/C214L, pH and temperature not specified in the publication); Aspergillus niger [Li 2017]
- 1.12 mM for serotonin (pH not specified in the publication, temperature not specified in the publication); Todarodes pacificus [Yagodina 2009]
- 1.13 mM for 2-Phenylethylamine (30°C, mutant enzyme Y410A); Rattus norvegicus [Ma 2002]
- 1.13 mM for tyramine (30°C, mutant enzyme Y410A); Rattus norvegicus [Ma 2002]
- 1.15 mM for benzylamine (pH 7.5, 25°C, mutant enzyme Y435F); Homo sapiens [Li 2006]
- 1.2 mM for 2-Phenylethylamine (at pH 7.4 and 25°C); Huso huso [Yagodina 2013b]
- 1.2 mM for 3-(4-(3-aminopropoxy)butoxy)-N-(thiophen-2-ylmethyl)propan-1-amine (isoform MAO A, at pH 7.4 and 37°C); Homo sapiens [Bonaiuto 2013]
- 1.25 mM for (S)-1,2,3,4-tetrahydro-1-methylisoquinoline (mutant enzyme W230I/T354S/W430R/M242R/Y365V, pH and temperature not specified in the publication); Aspergillus niger [Li 2017]
- 1.36 mM for dopamine (11°C); Homo sapiens [Li 2002]
- 1.4 mM for 2-Phenylethylamine (at pH 7.0 and 37°C); Narcissus tazetta [Cui 2013]
- 1.4 mM for p-trifluoromethyl-benzylamine (pH 7.5, 25°C, mutant enzyme Y435H); Homo sapiens [Li 2006]

References:
[Erwin 1967] Erwin, V.G.; Hellerman, L. Mitochondrial monoamine oxidase. I. Purification and characterization of the bovine kidney enzyme (1967), J. Biol. Chem., 242, 4230-4238.
[Newton-Vinson 2000] Newton-Vinson, P.; Hubalek, F.; Edmondson, D.E. High-level expression of human liver monoamine oxidase B in Pichia pastoris (2000), Protein Expr. Purif., 20, 334-345.
[Li 2002] Li, M.; Hubalek, F.; Newton-Vinson, P.; Edmondson, D.E. High-level expression of human liver monoamine oxidase A in Pichia pastoris: comparison with the enzyme expressed in Saccharomyces cerevisiae (2002), Protein Expr. Purif., 24, 152-162.
[Nandigama 2001] Nandigama, R.K.; Miller, J.R.; Edmondson, D.E. Loss of serotonin oxidation as a component of the altered substrate specificity in the Y444F mutant of recombinant human liver MAO A (2001), Biochemistry, 40, 14839-14846.
[Ramsay 1991a] Ramsay, R.R.; Singer, T.P. The kinetic mechanisms of monoamine oxidases A and B (1991), Biochem. Soc. Trans., 19, 219-223.
[Ma 2002] Ma, J.; Ito, A. Tyrosine residues near the FAD binding site are critical for FAD binding and for the maintenance of the stable and active conformation of rat monoamine oxidase A (2002), J. Biochem., 131, 107-111.
[Oreland 1971] Oreland, L. Purification and properties of pig liver mitochondrial monoamine oxidase (1971), Arch. Biochem. Biophys., 146, 410-412.
[Tipton 1971] Tipton, K.F.; Spires, I.P.C. The kinetics of phenethylhydrazine oxidation by monoamine oxidase (1971), Biochem. J., 125, 521-524.
[Tipton 1973] Tipton, M.F.; Houslay, M.D.; Garrett, N.J. Rapid screening assay for revertants derived from MSV-transformed cells (1973), Nature, 246, 213-214.
[Suzuki 1972] Suzuki, H.; Ogura, Y.; Yamada, H. Kinetic studies on the amine oxidase reaction (1972), J. Biochem., 72, 703-712.
[Houslay 1974] Houslay, M.D.; Tipton, K.F. A kinetic evaluation of monoamine oxidase activity in rat liver mitochondrial outer membranes (1974), Biochem. J., 139, 645-652.
[Pearce 1983] Pearce, L.B.; Roth, J.A. Human brain monoamine oxidase: solubilization and kinetics of inhibition by octylglucoside (1983), Arch. Biochem. Biophys., 224, 464-472.
[Stadt 1982] Stadt, M.A.; Banks, P.A.; Kobes, R.D. Purification of rat liver monoamine oxidase by octyl glucoside extraction and reconstitution (1982), Arch. Biochem. Biophys., 214, 223-230.
[Weyler 1985] Weyler, W.; Salach, J.I. Purification and properties of mitochondrial monoamine oxidase type A from human placenta (1985), J. Biol. Chem., 260, 13199-13207.
[McCauley 1978] McCauley, R. Properties of a monoamine oxidase from rat liver mitochondrial outer membranes (1978), Arch. Biochem. Biophys., 189, 8-13.
[Inagaki 1986] Inagaki, T.; Rao, N.A.; Yagi, K. Modulation by phospholipids of the activity of monoamine oxidase purified from pig liver (1986), J. Biochem., 100, 597-603.
[Pohl 1983] Pohl, B.; Schmidt, W. Comparative studies of purified and reconstituted monoamine oxidase from bovine liver mitochondria (1983), Biochim. Biophys. Acta, 731, 338-345.
[Ramsay 1991b] Ramsay, R.R. Kinetic mechanism of monoamine oxidase A (1991), Biochemistry, 30, 4624-4629.
[Husain 1982] Husain, M.; Edmondson, D.E.; Singer, T.P. Kinetic studies on the catalytic mechanism of liver monoamine oxidase (1982), Biochemistry, 21, 595-600.
[Lindström 1974] Lindström, A.; Olsson, B.; Petterson, G.; Szymanska, J. Kinetics of the interaction between pig-plasma benzylamine oxidase and various monoamines (1974), Eur. J. Biochem., 47, 99-105.
[Roth 1980] Roth, J.A.; Eddy, B.J. Kinetic properties of membrane-bound and Triton X-100-solubilized human brain monoamine oxidase (1980), Arch. Biochem. Biophys., 205, 260-266.
[Gottowik 1993] Gottowik, J.; Cesura, A.M.; Malherbe, P.; Lang, G.; Da Prada, M. Characterization of wild-type and mutant forms of human monoamine oxidase A and B expressed in a mammalian cell line (1993), FEBS Lett., 317, 152-156.
[Kuttab 1994] Kuttab, S.; Kalgutkar, A.; Castagnoli, N.Jr. Mechanistic studies on the monoamine oxidase B catalyzed oxidation of 1,4-disubstituted tetrahydropyridines (1994), Chem. Res. Toxicol., 7, 740-744.
[Hirashiki 1995] Hirashiki, I.; Ogata, F.; Ito, A. Rat monoamine oxidase B expressed in Escherichia coli has a covalently-bound FAD (1995), Biochem. Mol. Biol. Int., 37, 39-44.
[Hiro 1996] Hiro, I.; Tsugeno, Y.; Hirashiki, I.; Ogata, F.; Ito, A. Characterization of rat monoamine oxidase A with noncovalently-bound FAD expressed in yeast cells (1996), J. Biochem., 120, 759-765.
[Ucar 2002] Ucar, G. Substrate specificities of monoamine oxidase isoforms (2002), FABAD J. Pharm. Sci., 27, 149-156.
[Lee 2002] Lee, Y.; Ling, K.Q.; Lu, X.; Silverman, R.B.; Shepard, E.M.; Dooley, D.M.; Sayre, L.M. 3-Pyrrolines are mechanism-based inactivators of the quinone-dependent amine oxidases but only substrates of the flavin-dependent amine oxidases (2002), J. Am. Chem. Soc., 124, 12135-12143.
[Geha 2002] Geha, R.M.; Chen, K.; Wouters, J.; Ooms, F.; Shih, J.C. Analysis of conserved active site residues in monoamine oxidase A and B and their three-dimensional molecular modeling (2002), J. Biol. Chem., 277, 17209-17216.
[Markoglou 2004] Markoglou, N.; Hsuesh, R.; Wainer, I.W. Immobilized enzyme reactors based upon the flavoenzymes monoamine oxidase A and B (2004), J. Chromatogr. B, 804, 295-302.
[Dittmann 2004] Dittmann, K.; Riese, U.; Hamburger, M. HPLC-based bioactivity profiling of plant extracts: a kinetic assay for the identification of monoamine oxidase-A inhibitors using human recombinant monoamine oxidase-A (2004), Phytochemistry, 65, 2885-2891.
[Ucar 2005] Ucar, G.; Tas, C.; Tuemer, A. Monoamine oxidase inhibitory activities of the scorpion Mesobuthus gibbosus (Buthidae) venom peptides (2005), Toxicon, 45, 43-52.
[Li 2006] Li, M.; Binda, C.; Mattevi, A.; Edmondson, D.E. Functional role of the "aromatic cage" in human monoamine oxidase B: structures and catalytic properties of Tyr435 mutant proteins (2006), Biochemistry, 45, 4775-4784.
[Vintem 2005] Vintem, A.P.; Price, N.T.; Silverman, R.B.; Ramsay, R.R. Mutation of surface cysteine 374 to alanine in monoamine oxidase A alters substrate turnover and inactivation by cyclopropylamines (2005), Bioorg. Med. Chem., 13, 3487-3495.
[Tao 2005] Tao, G.; Irie, Y.; Li, D.J.; Keung, W.M. Eugenol and its structural analogs inhibit monoamine oxidase A and exhibit antidepressant-like activity (2005), Bioorg. Med. Chem., 13, 4777-4788.
[Novaroli 2005] Novaroli, L.; Reist, M.; Favre, E.; Carotti, A.; Catto, M.; Carrupt, P.A. Human recombinant monoamine oxidase B as reliable and efficient enzyme source for inhibitor screening (2005), Bioorg. Med. Chem., 13, 6212-6217.
[Vlok 2006] Vlok, N.; Malan, S.F.; Castagnoli, N.; Bergh, J.J.; Petzer, J.P. Inhibition of monoamine oxidase B by analogues of the adenosine A2A receptor antagonist (E)-8-(3-chlorostyryl)caffeine (CSC) (2006), Bioorg. Med. Chem., 14, 3512-3521.
[Palaska 2008] Palaska, E.; Aydin, F.; Ucar, G.; Erol, D. Synthesis and monoamine oxidase inhibitory activities of 1-thiocarbamoyl-3,5-diphenyl-4,5-dihydro-1H-pyrazole derivatives (2008), Arch. Pharm., 341, 209-215.
[Bissel 2008] Bissel, P.; Khalil, A.; Rimoldi, J.M.; Igarashi, K.; Edmondson, D.; Miller, A.; Castagnoli, N. Stereochemical studies on the novel monoamine oxidase B substrates (1R,6S)- and (1S,6R)-3-methyl-6-phenyl-3-aza-bicyclo[4.1.0]heptane (2008), Bioorg. Med. Chem., 16, 3557-3564.
[Dunkel 2008] Dunkel, P.; Gelain, A.; Barlocco, D.; Haider, N.; Gyires, K.; Sperlagh, B.; Magyar, K.; Maccioni, E.; Fadda, A.; Matyus, P. Semicarbazide-sensitive amine oxidase/vascular adhesion protein 1: recent developments concerning substrates and inhibitors of a promising therapeutic target (2008), Curr. Med. Chem., 15, 1827-1839.
[Cruz 2007] Cruz, F.; Edmondson, D.E. Kinetic properties of recombinant MAO-A on incorporation into phospholipid nanodisks (2007), J. Neural Transm., 114, 699-702.
[Wang 2007] Wang, J.; Edmondson, D.E. Do monomeric vs dimeric forms of MAO-A make a difference? A direct comparison of the catalytic properties of rat and human MAO-As (2007), J. Neural Transm., 114, 721-724.
[Ogunrombi 2007] Ogunrombi, M.O.; Malan, S.F.; TerreBlanche, G.; Castagnoli, K.; Castagnoli, N.; Bergh, J.J.; Petzer, J.P. Neurotoxicity studies with the monoamine oxidase B substrate 1-methyl-3-phenyl-3-pyrroline (2007), Life Sci., 81, 458-467.
[Upadhyay 2008b] Upadhyay, A.K.; Edmondson, D.E. Characterization of detergent purified recombinant rat liver monoamine oxidase B expressed in Pichia pastoris (2008), Protein Expr. Purif., 59, 349-356.
[Lee 2008b] Lee, S.A.; Hwang, J.S.; Han, X.H.; Lee, C.; Lee, M.H.; Choe, S.G.; Hong, S.S.; Lee, D.; Lee, M.K.; Hwang, B.Y. Methylpiperate derivatives from Piper longum and their inhibition of monoamine oxidase (2008), Arch. Pharm. Res., 31, 679-683.
[Binda 2008] Binda, C.; Wang, J.; Li, M.; Hubalek, F.; Mattevi, A.; Edmondson, D.E. Structural and mechanistic studies of arylalkylhydrazine inhibition of human monoamine oxidases A and B (2008), Biochemistry, 47, 5616-5625.
[Prins 2009] Prins, L.H.; Petzer, J.P.; Malan, S.F. Synthesis and in vitro evaluation of pteridine analogues as monoamine oxidase B and nitric oxide synthase inhibitors (2009), Bioorg. Med. Chem., 17, 7523-7530.
[Dunn 2008] Dunn, R.V.; Marshall, K.R.; Munro, A.W.; Scrutton, N.S. The pH dependence of kinetic isotope effects in monoamine oxidase A indicates stabilization of the neutral amine in the enzyme-substrate complex (2008), FEBS J., 275, 3850-3858.
[Adjou 2008] Adjou, K.T.; Dilda, P.; Aumond, P.; Gueddari, S.; Deslys, J.P.; Dormont, D.; Seman, M. Increase of monoamine oxidase-B activity in the brain of scrapie-infected hamsters (2008), Neurochem. Int., 52, 1416-1421.
[Wang 2009b] Wang, J.; Edmondson, D.E. High-level expression and purification of rat monoamine oxidase A (MAO A) in Pichia pastoris: comparison with human MAO A (2009), Protein Expr. Purif., 70, 211-217.
[Saidemberg 2009] Saidemberg, D.M.; Ferreira, M.A.; Takahashi, T.N.; Gomes, P.C.; Cesar-Tognoli, L.M.; da Silva-Filho, L.C.; Tormena, C.F.; da Silva, G.V.; Palma, M.S. Monoamine oxidase inhibitory activities of indolylalkaloid toxins from the venom of the colonial spider Parawixia bistriata: functional characterization of PwTX-I (2009), Toxicon, 54, 717-724.
[Strydom 2010] Strydom, B.; Malan, S.F.; Castagnoli, N.; Bergh, J.J.; Petzer, J.P. Inhibition of monoamine oxidase by 8-benzyloxycaffeine analogues (2010), Bioorg. Med. Chem., 18, 1018-1028.
[Yagodina 2009] Yagodina, O. Enzymological characteristic of monoamine oxidase from the visual ganglia of the Pacific squid Todarodes pacificus (2009), Dokl. Biochem. Biophys., 428, 284-287.
[Arslan 2010] Arslan, B.K.; Edmondson, D.E. Expression of zebrafish (Danio rerio) monoamine oxidase (MAO) in Pichia pastoris: purification and comparison with human MAO A and MAO B (2010), Protein Expr. Purif., 70, 290-297.
[Ramsay 2011] Ramsay, R.R.; Olivieri, A.; Holt, A. An improved approach to steady-state analysis of monoamine oxidases (2011), J. Neural Transm., 118, 1003-1019.
[McDonald 2010] McDonald, G.R.; Olivieri, A.; Ramsay, R.R.;, Holt, A. On the formation and nature of the imidazoline I2 binding site on human monoamine oxidase-B (2010), Pharmacol. Res., 62, 475-488.
[Zhang 2012] Zhang, Y.; Livingstone, J.; Hirasawa, E. Purification and characterisation of monoamine oxidase from Avena sativa (2012), Acta Physiol. Plant., 34, 1411-1419.
[Wang 2011] Wang, J.; Edmondson, D.E. 2H kinetic isotope effects and pH dependence of catalysis as mechanistic probes of rat monoamine oxidase A: comparisons with the human enzyme (2011), Biochemistry, 50, 7710-7717.
[Cui 2013] Cui, Z.; Zhang, Y.; Inoue, H.; Yogo, S.; Hirasawa, E. Purification and molecular analysis of a monoamine oxidase isolated from Narcissus tazetta (2013), Biosci. Biotechnol. Biochem., 77, 1728-1733.
[Aldeco 2011] Aldeco, M.; Arslan, B.K.; Edmondson, D.E. Catalytic and inhibitor binding properties of zebrafish monoamine oxidase (zMAO): comparisons with human MAO A and MAO B (2011), Comp. Biochem. Physiol. B, 159, 78-83.
[Milczek 2011] Milczek, E.M.; Binda, C.; Rovida, S.; Mattevi, A.; Edmondson, D.E. The gating residues Ile199 and Tyr326 in human monoamine oxidase B function in substrate and inhibitor recognition (2011), FEBS J., 278, 4860-4869.
[Tzvetkov 2017] Tzvetkov, N.T.; Stammler, H.G.; Neumann, B.; Hristova, S.; Antonov, L.; Gastreich, M. Crystal structures, binding interactions, and ADME evaluation of brain penetrant N-substituted indazole-5-carboxamides as subnanomolar, selective monoamine oxidase B and dual MAO-A/B inhibitors (2017), Eur. J. Med. Chem., 127, 470-492 .
[Bonaiuto 2013] Bonaiuto, E.; Milelli, A.; Cozza, G.; Tumiatti, V.; Marchetti, C.; Agostinelli, E.; Fimognari, C.; Hrelia, P.; Minarini, A.; Di Paolo, M.L. Novel polyamine analogues from substrates towards potential inhibitors of monoamine oxidases (2013), Eur. J. Med. Chem., 70, 88-101 .
[Yagodina 2013b] Yagodina, O.; Basova, I. Comparative enzymologic study of catalytical properties of liver monoamine oxidases of sturgeon fish (2013), J. Evol. Biochem. Physiol., 49, 300-308 .
[Basova 2013b] Basova, I.; Yagodina, O. Enzymologic characteristics of monoamine oxidase from liver of the skipjack tuna Katsuwonus pelamis (2013), J. Evol. Biochem. Physiol., 49, 562-569 .
[Qazi 2021] Qazi, S.; Naz, A.; Hameed, A.; Osra, F.; Jalil, S.; Iqbal, J.; Shah, S.; Mirza, A. Semicarbazones, thiosemicarbazone, thiazole and oxazole analogues as monoamine oxidase inhibitors Synthesis, characterization, biological evaluation, molecular docking, and kinetic studies (2021), Bioorg. Chem., 115, 116165 .
[Ahmad 2018] Ahmad, S.; Zaib, S.; Jalil, S.; Shafiq, M.; Ahmad, M.; Sultan, S.; Iqbal, M.; Aslam, S.; Iqbal, J. Synthesis, characterization, monoamine oxidase inhibition, molecular docking and dynamic simulations of novel 2,1-benzothiazine-2,2-dioxide derivatives (2018), Bioorg. Chem., 80, 498-510 .
[Herter 2018] Herter, S.; Medina, F.; Wagschal, S.; Benhaaim, C.; Leipold, F.; Turner, N. Mapping the substrate scope of monoamine oxidase (MAO-N) as a synthetic tool for the enantioselective synthesis of chiral amines (2018), Bioorg. Med. Chem., 26, 1338-1346 .
[Cheng 2019] Cheng, K.; Li, S.; Lv, X.; Tian, Y.; Kong, H.; Huang, X.; Duan, Y.; Han, J.; Xie, Z.; Liao, C. Design, synthesis and biological evaluation of novel human monoamine oxidase B inhibitors based on a fragment in an X-ray crystal structure (2019), Bioorg. Med. Chem. Lett., 29, 1012-1018 .
[Li 2017] Li, G.; Yao, P.; Gong, R.; Li, J.; Liu, P.; Lonsdale, R.; Wu, Q.; Lin, J.; Zhu, D.; Reetz, M. Simultaneous engineering of an enzymes entrance tunnel and active site The case of monoamine oxidase MAO-N (2017), Chem. Sci., 8, 4093-4099 .